Protein: SPO7
Species: Saccharomyces cerevisiae S288C
Database: Gene Ontology annotations (SGD)
Regulator gene: S000000007, Nem1-Spo7 phosphatase regulatory subunit SPO7

Targets (1):
- PAH1 (S000004775), phosphatidate phosphatase PAH1: target of phosphoprotein phosphatase activity, direct assay, PMID 15889145; target of phosphoprotein phosphatase activity, direct assay, PMID 25359770
